Possible Homo sapiens genes, matched automatically to the figure's text: EGF, ERBB2, GRB2, GAB1, CDH1, MUC1, EGFR, STAT1, EPS8, JAK1, JAK2, RAC1, DOK2, STAT3, PAK1, RHO, PDK1, RAB5A, CSK, ELK1

Caption: An example of a CN: the EGF signaling pathway includes > 60 proteins and has several alternative pathways (from http://www.sabiosciences.com/pathwaycentral.php, where many other networks are also shown).
Paper: Generating anatomical variation through mutations in networks – implications for evolution. Jonathan Bard. J Anat. 2014 Aug;225(2):123-131. PMC4111923, F2
Pathway figure: An example of a CN: the EGF signaling pathway includes > 60 proteins and has several alternative pathways (from http://www.sabiosciences.com/pathwaycentral.php, where many other networks are also shown)
